A KEGG ortholog group

Pathways:
- ABC transporters (map02010)

Functional classification:
- KEGG Orthology (KO) > Brite Hierarchies > Protein families: signaling and cellular processes > Transporters
- Transporters > ABC transporters, prokaryotic type > Saccharide, polyol, and lipid transporters > N,N'-Diacetylchitobiose transporter

This ortholog is N,N'-diacetylchitobiose transport system permease protein.
KEGG ortholog K17331
Symbol: dasC

Cross-references:
- COG: COG0395
- TC: 3.A.1.1.33

References:
- Saito A et al. The msiK gene, encoding the ATP-hydrolysing component of N,N'-diacetylchitobiose ABC transporters, is essential for induction of chitinase production in Streptomyces coelicolor A3(2). Microbiology 154:3358-65 (2008) doi:10.1099/mic.0.2008/019612-0
- Saito A et al. The dasABC gene cluster, adjacent to dasR, encodes a novel ABC transporter for the uptake of N,N'-diacetylchitobiose in Streptomyces coelicolor A3(2). Appl Environ Microbiol 73:3000-8 (2007) doi:10.1128/AEM.02612-06
